Sedaxane: biotransformation pathway (enviPath, EAWAG-SOIL)

The degradation of sedaxane under aerobic laboratory soil conditions produced two main metabolites (CSAA798670 and CSCD465008). CSAA798670, was measured in the 14C-pyrazole labelled sedaxane aerobic soil studies at levels up to 6.1%AR respectively, and CSCD465008, formed via cleavage of the carboxamide link, was measured at levels up to 31.9% in the 14C-pyrazole labelled Sedaxane aerobic soil study. Maximum levels of non-extractable radioactivity were 58%AR from both phenyl and pyrazole labelled sedaxane laboratory soil degradation studies. This un-extracted residues fraction was shown to be a true "bound" residue, the majority of which (approximately 65-75 %) was associated with the humin fraction of the soil organic matter. The remainder was associated with the fulvic acid fraction. Levels of radioactivity associated with carbon-dioxide were high within the phenyl and pyrazole labelled study, increasing to 25.4 and 22.7% AR over the 1 year study duration for the phenyl and pyrazole labels respectively. The pattern of degradation products observed during the aerobic phase remained consistent during the anaerobic phase. Under anaerobic conditions no metabolites > 0.5% of applied 14C sedaxane were measured in soil. Mineralisation to carbon-dioxide was low (<5%) and un-extractable residues also remained low (<16%).